Organism: Streptococcus equi subsp. equi (strain 4047)

Sub-pathway: chorismate from D-erythrose 4-phosphate and phosphoenolpyruvate
Step 2 of 7: 3-dehydroquinate synthase, gene aroB (SEQ_1679), UniProt C0MC29, EC 4.2.3.4
  7-phospho-2-dehydro-3-deoxy-D-arabino-heptonate = 3-dehydroquinate + phosphate [RHEA:21968]
  Cofactors: Co(2+), Zn(2+), NAD(+)
  Location: Cytoplasm
  Function: Catalyzes the conversion of 3-deoxy-D-arabino-heptulosonate 7-phosphate (DAHP) to dehydroquinate (DHQ).
  Evidence for the pathway: by sequence model
Step 3 of 7: 3-dehydroquinate dehydratase, gene aroD (SEQ_0991), UniProt C0M8T8, EC 4.2.1.10
  3-dehydroquinate = 3-dehydroshikimate + H2O [RHEA:21096]
  Function: Involved in the third step of the chorismate pathway, which leads to the biosynthesis of aromatic amino acids. Catalyzes the cis-dehydration of 3-dehydroquinate (DHQ) and introduces the first double bond of the aromatic ring to yield 3-dehydroshikimate.
  Evidence for the pathway: by sequence model
Step 6 of 7: 3-phosphoshikimate 1-carboxyvinyltransferase, gene aroA (SEQ_0726), UniProt C0MA42, EC 2.5.1.19
  3-phosphoshikimate + phosphoenolpyruvate => 5-O-(1-carboxyvinyl)-3-phosphoshikimate + phosphate [RHEA:21256]
  Location: Cytoplasm
  Function: Catalyzes the transfer of the enolpyruvyl moiety of phosphoenolpyruvate (PEP) to the 5-hydroxyl of shikimate-3-phosphate (S3P) to produce enolpyruvyl shikimate-3-phosphate and inorganic phosphate.
  Evidence for the pathway: by sequence model
Step 7 of 7: Chorismate synthase, gene aroC (SEQ_0992), UniProt C0M8T9, EC 4.2.3.5
  5-O-(1-carboxyvinyl)-3-phosphoshikimate = chorismate + phosphate [RHEA:21020]
  Cofactors: FMNH2
  Evidence for the pathway: by sequence model

Pathway: chorismate biosynthesis (metabolic intermediate biosynthesis) in Streptococcus equi subsp. equi (strain 4047).
